Caption: A) Proposed response of CTCL cells with downregulated/absent expression of death receptors/ligands to conventional ALA-PDT. The generation of ROS by PDT triggers apoptosis via caspase 9 cleavage and activates pathways which are known to upregulate some death receptor ligands. B) Proposed response of CTCL cells to ePDT. The binding of fully functional death receptors with their ligands triggers an additional apoptotic pathway, the extrinsic caspase 8-mediated pathway, which leads to enhanced apoptosis. See discussion for further details.*DR: death receptor, e.g. FAS, DR4; **DRL: death receptor ligand, e.g. FASL, TRAIL; MTX: methotrexate; ROS: reactive oxygen species; t-BID: truncated BH3 interacting-domain death agonist; JNK: Jun N-terminal kinase.
Paper: Epigenetically Enhanced Photodynamic Therapy (ePDT) is Superior to Conventional Photodynamic Therapy for Inducing Apoptosis in Cutaneous T-Cell Lymphoma. Katrin Agnes Salva, et al. Photochem Photobiol. ;91(6):1444-1451. PMC4631697, Figure 1
Pathway figure: A) Proposed response of CTCL cells with downregulated/absent expression of death receptors/ligands to conventional ALA-PDT
